Modeling and analysis of the macronutrient signaling network in budding yeast
Modeling and analysis of the macronutrient signaling network in budding yeast. Amogh P. Jalihal, et al. Mol Biol Cell. 2021 Nov 1;32(21):ar20. PMC8693975, F1

Literature-curated molecular regulatory network of nutrient signaling in yeast cells. The cAMP-PKA pathway is depicted on the left (highlighted in purple), the Snf1 pathway in the middle (highlighted in green), and the TORC1 pathway on the right (highlighted in yellow). The readouts of the model are the activities of the transcription factors toward the bottom of the diagram (highlighted in blue), whose target genes at the bottom of the figure comprise various regulons: GlcR, glucose-repressed genes; PDS, post–diauxic shift element; NCR, nitrogen catabolite repression genes; RTG, retrograde genes; AAB, amino acid biosynthesis; and RIBI, ribosome biogenesis. Each black icon represents a molecular species. Posttranslational modifications are represented by a pair of solid arrows pointing in opposite directions. Phosphorylation is indicated by “P” in a red circle. The inactive form of a species is indicated by the letter “i” in a gray circle. Guanidylation is indicated by “GTP” in a gray circle. Regulatory signals are represented by dashed gray lines. Complex formation is indicated by a solid gray line, with the binding partners indicated by gray circles. The inputs to the model are shown at the top of the figure, represented by one carbon input, and three nitrogen inputs: glutamine, ammonia, and proline. The intracellular amino acid pool stored in the vacuole is represented by the membrane-bound structure at the top right.

Candidate Homo sapiens genes, from OCR of the figure and alias matching: ELF2, MT-TA, EIF2A
